Pathway figure: PRR and signaling pathways that lead to differentiation of antifungal T-helper cells
Paper: Adaptive Immunity to Fungi. Akash Verma, et al. Cold Spring Harb Perspect Med. 2015 Mar;5(3):a019612. PMC4355251, Figure 2
Automatic matches of the figure's words to Homo sapiens gene names (unchecked): TLR4, TLR1, TLR2, TLR3, TLR9, TLR7, MAL, SYK, MYD88, BCL10, NLRP3, REL, TNF, IL16, TH

Caption: PRR and signaling pathways that lead to differentiation of antifungal T-helper cells. Recognition of fungal pathogen–associated molecular patterns (PAMPs) is mediated by TLRs and CLRs. The binding of fungi or β-glucan to Dectin-1 recruits SYK to the two phosphorylated receptors, which leads to the formation of a complex involving Card9, BCL10, and MALT1 (BCM). This results in the release of NF-κB consisting of either p65–p50 or REL–p50 dimers into the nucleus (). Syk activation also induces the noncanonical NF-κB pathway mediated by NF-κB-inducing kinase (NIK) and the nuclear translocation of p52–RELB dimers. Dectin-1 enhances TLR2 and TLR4-induced cytokines in a Syk-independent manner through the serine/threonine protein kinase RAF1 by Ras proteins, which leads to the phosphorylation of p65 (). Among other cytokines, these pathways lead to the production of IL-6, IL-23, and IL-12 that induce Th17 and Th1 cells, respectively. Dectin-1 recognition of C. albicans can also activate the NLRP3 inflammasome through a mechanism that involves Syk, ROS, and potassium efflux (). Fungus-induced pro-IL-1β is cleaved by active caspase-1 to bioactive IL-1β to favor Th17 development. Dectin-2 activation leads to FcR-γ-dependent recruitment and phosphorylation of Syk and activated NF-κB and MAPKs (p38, JNK, and Erk) (). Card9 is required for the activation of NF-κB and production of cytokines that lead to Th17 cell differentiation. Recognition of α-mannose in Malassezia species by Mincle activates the FcR-γ-Syk-Card9 pathway and translocates NF-κB into the nucleus to induce the activation of proinflammatory cytokines (). *Although fungal PAMPs have yet to show the ability to induce a distinct T-helper subset by this pathway, the mycobacterial cord factor and its synthetic analog are potent adjuvants for the differentiation of Mincle-induced Th1 and Th17 cells (). Dectin-3 (MCL, Clec4d, or Clecsf8) also recognizes α-mannan from C. albicans () and TDM from M. tuberculosis (). Dectin-3 can dimerize with Dectin-2 () and Mincle (). It is unclear whether the induction of Th17 and Th1 cells requires recognition of fungal PAMPs by homo- versus heterodimers of Dectin-2. The MR lacks a classical signaling motif in its short cytoplasmic tail, but it induces proinflammatory cytokines that have been implicated in Th17 and Th1 differentiation (). Although MR-dependent triggering of human memory T cells produced IL-17, further studies with naïve T cells will be needed to establish the role of the MR in Th17 cell differentiation (). Myd88 is critical for the signaling of TLR2 and TLR4. Phospholipomannans and O-linked mannans are recognized by TLRs at the plasma membrane, whereas fungal nucleic acids are sensed by endosomal TLRs and induce NF-κB-, MAPK-, and IRF-dependent cytokine production. TLR2 signaling is thought to generate weaker proinflammatory signals, but induce strong stimulation of TGF-β and IL-10 that induces Treg cells (; ).
